EC 3.2.1.1: alpha-amylase (BRENDA) (part 10 of 48)

Substrates and products (continued):
- starch + H2O -> ? (pH 6.5, 50°C); Haliotis discus discus [Nikapitiya 2009]
- starch + H2O -> ? (plantain starch; product: mainly glucose and maltose); Thermoactinomyces sp., Thermoactinomyces sp. No. 15 [Obi 1984]
- starch + H2O -> ? (potato starch, pH 6.0, room temperature); Homo sapiens [Lo Piparo 2008]
- starch + H2O -> ? (product: glucose + maltose + maltotriose and maltotetraose are the principal products); Weizmannia coagulans, Weizmannia coagulans CUMC512 [Medda 1980]
- starch + H2O -> ? (product: main products are maltose, maltotriose, and higher dextrins); Lipomyces starkeyi [Kelly 1985]
- starch + H2O -> ? (product: main products of the 6 h reaction and the 18 h reaction are glucose, maltose, maltotriose and maltotetraose); Cryptococcus sp. (in: Fungi), Cryptococcus sp. (in: Fungi) S-2 [Iefuji 1996]
- starch + H2O -> ? (product: major products are maltotriose and maltose); Clostridium butyricum, Clostridium butyricum T-7, Streptomyces megasporus, Streptomyces megasporus SD12, Halomonas meridiana [Tanaka 1987, Dey 1999, Coronado 2000]
- starch + H2O -> ? (product: maltohexaose + maltopentaose + maltotriose and low levels of glucose, maltose and maltotetraose); [Bacillus] caldovelox [Bealin-Kelly 1990]
- starch + H2O -> ? (product: maltohexaose is the main product); Niallia circulans [Takasaki 1982]
- starch + H2O -> ? (product: maltose + higher oligomers of glucose); Rasamsonia emersonii, Rasamsonia emersonii CBS 814.70 [Bunni 1989]
- starch + H2O -> ? (product: maltose and traces of maltotriose); Streptomyces megasporus, Streptomyces megasporus SD12 [Dey 1999]
- starch + H2O -> ? (product: maltotetraose + maltopentaose); Thermomonospora curvata [Ingle 1978, Glymph 1977]
- starch + H2O -> ? (product: maltotetraose + maltopentaose are the main products); Niallia circulans [Takasaki 1983]
- starch + H2O -> ? (product: maltotriose + maltose, glucose is also formed); Alicyclobacillus acidocaldarius [Schwermann 1994]
- starch + H2O -> ? (product: one enzyme form produces maltose and maltohexaose, another form produces exclusively maltopentaose from polysaccharide substrates); Dioscorea dumetorum [Emiola 1980]
- starch + H2O -> ? (product: predominant formation of maltotriose); Gammarus palustris [Guarna 1995]
- starch + H2O -> ? (product: production of high levels of maltose); Thermomyces lanuginosus, Thermomyces lanuginosus IISc91 [Mishra 1996]
- starch + H2O -> ? (raw starches); Moesziomyces antarcticus [De Mot 1987]
- starch + H2O -> ? (rice starch, starch of pearl millet, corn starch, potato starch, wheat starch); Geobacillus thermoleovorans, Geobacillus thermoleovorans NP54 [Uma Maheswar Rao 2007]
- starch + H2O -> ? (rice starch; product: mainly glucose and maltose); Thermoactinomyces sp., Thermoactinomyces sp. No. 15 [Obi 1984]
- starch + H2O -> ? (soluble starch); Moesziomyces antarcticus, Pisum sativum, Bacillus subtilis, Bacillus licheniformis, Bacillus licheniformis CUMC305, Pseudomonas sp., Pseudomonas sp. MS1, Pyrococcus furiosus, Oryza sativa, Hordeum vulgare, Thermomyces lanuginosus, Bacillus licheniformis CCM 2145, Bacillus subtilis DP 1 [De Mot 1987, Beers 1990, Takasaki 1985, Krishnan 1983, Kato 1975, Jorgensen 1997, Terashima 1996a, Juge 1998, Jensen 1992, Dercova 1991]
- starch + H2O -> ? (soluble starch as substrate, pH 5.0, 50°C, 100% relative enzyme activity; product: the liberated reducing sugars (glucose equivalents) are estimated by the dinitrosalicylic acid method); Bacillus amyloliquefaciens [Gangadharan 2009]
- starch + H2O -> ? (soluble starch as substrate; product: the liberated reducing sugars are determined using dinitrosalicylic acid reagent); Geobacillus thermoleovorans [Uma Maheswar Rao 2008]
- starch + H2O -> ? (soluble starch, 2000000 Dalton, only soluble at temperatures close to 100°C, in phosphate buffer, pH 7.4, assay at 37°C); Bacillus licheniformis [Ghalanbor 2008]
- starch + H2O -> ? (soluble starch, 93.9% relative activity compared to amylose as substrate, pH 8.0, 65°C); Halothermothrix orenii [Tan 2008]
- starch + H2O -> ? (soluble starch, best substrate for isozymes AI-1 and AI-2, and AII); Meretrix lusoria [Tsao 2004]
- starch + H2O -> ? (soluble starch; product: after 15 min: formation of maltodextrins, after 60 min: formation of glucose + maltose + maltotriose + maltotetraose + maltohexaose + maltoheptaose); Bacillus licheniformis, Bacillus licheniformis 44MB82 [Dobreva 1989]
- starch + H2O -> ? (soluble starch; product: after 24 h: 6.1% glucose, 18.0% maltose, 21.0% maltotriose, 1.3% maltotetraose, 1.3% maltopentaose and 1.1% maltohexaose); Alicyclobacillus acidocaldarius, Alicyclobacillus acidocaldarius A-2 [Kanno 1986]
- starch + H2O -> ? (soluble starch; product: enzyme form Amyl I hydrolyzes waxy maize starch to produce mainly maltose, maltotriose, and some maltooligosaccharides with higher degree of polymerization, the enzyme forms Amyl II and Amyl III produce maltose and some maltooligosaccharides of higher molecular weight than maltotetraose); Aspergillus awamori, Aspergillus awamori KT-11 [Anindyawati 1998]
- starch + H2O -> ? (soluble starch; product: glucose + maltose + maltotriose + maltotetraose); Saccharomycopsis fibuligera, Saccharomycopsis fibuligera ST 2 [Gogoi 1987]
- starch + H2O -> ? (soluble starch; product: initially produces large amounts of maltose and maltotriose. Gradually as the amount of maltotriose decreases the amounts of glucose and maltose increase); Bacillus sp. (in: Bacteria), Bacillus sp. (in: Bacteria) IMD 434 [Hamilton 1999]
- starch + H2O -> ? (soluble starch; product: main products are maltose and maltotriose, minor products are maltotetraose and maltopentaose in the early stage of reaction. Small amounts of glucose are detected after 24 h); Fusidium sp., Fusidium sp. BX-1 [Ohno 1992]
- starch + H2O -> ? (soluble starch; product: main products in the early stage of hydrolysis are maltopentaose, maltohexaose and maltoheptaose, on further incubation maltotriose and maltopentaose increase while maltohexaose, maltoheptaose and maltooctaose decrease); Bacillus sp. (in: Bacteria), Bacillus sp. (in: Bacteria) KSM-1378 [Igarashi 1998]
- starch + H2O -> ? (soluble starch; product: mainly glucose and maltose); Thermoactinomyces sp., Thermoactinomyces sp. No. 15, Bacillus sp. (in: Bacteria), Bacillus sp. (in: Bacteria) IMD 434 [Obi 1984, Hamilton 1999]
- starch + H2O -> ? (soluble starch; product: major products are maltotriose and maltose); Bacillus sp. (in: Bacteria), Bacillus sp. (in: Bacteria) 11-1S [Uchino 1982]
- starch + H2O -> ? (soluble starch; product: major products: maltotriose + maltopentaose + maltohexaose + maltose); Bacillus sp. (in: Bacteria), Bacillus sp. (in: Bacteria) KSM-1378 [Igarashi 1998]
- starch + H2O -> ? (soluble starch; product: products in the late stage of reaction: maltose + maltotriose with less amounts of maltotetraose and maltopentaose and traces of glucose); Ruminobacter amylophilus, Ruminobacter amylophilus 70 [McWethy 1977]
- starch + H2O -> ? (soluble starch; product: the major products are maltotriose + maltopentaose); Bacillus sp. (in: Bacteria), Bacillus sp. (in: Bacteria) KSM-1378 [Ikawa 1998]
- starch + H2O -> ? (sorghum starch; product: mainly glucose and maltose); Thermoactinomyces sp. [Obi 1984]
- starch + H2O -> ? (strong digesting ability towards various raw starches. The degradation rates of corn, wheat and potato starch granules at 1% concentration are 57.5%, 53%, 45.1% at 8 h and 63.2%, 56.4%, 48.6% at 12 h, respectively. Efficiently hydrolyzes raw corn starch at a concentration of 20% and pH 5.0); Bacillus sp. (in: Bacteria), Bacillus sp. (in: Bacteria) YX-1 [Liu 2007]
- starch + H2O -> ? (sweet potato starch; product: glucose + maltose + small amounts of maltooligosaccharides ranging from maltotriose to maltoheptaose); Bacillus subtilis, Bacillus subtilis 65 [Hayashida 1988]
- starch + H2O -> ? (the enzyme shows a liquefying activity, hydrolyzing maltooligosaccharides, amylopectin, and starch to produce mainly maltose (G2) to maltoheptaose (G7)); Thermococcus onnurineus [Lim 2007]
- starch + H2O -> ? (the main hydrolysis products are maltose, maltotriose, maltotetraose, maltopentaose, and maltohexaose. The enzyme hydrolyzes 69% of the wheat starch after a 2 h incubation at 70°C in an aqueous/hexadecane two-phase system); Halorubrum xinjiangense [Moshfegh 2013]
- starch + H2O -> ? (the optimum starch concentration for the enzyme production is 32 g/l. Higher concentrations show substrate inhibition); Lysinibacillus sphaericus [Al-Qodah 2007]
- starch + H2O -> ? (waxy corn starch; product: enzyme form Amyl I hydrolyzes waxy maize starch to produce mainly maltose, maltotriose, and some maltooligosaccharides with higher degree of polymerization, the enzyme forms Amyl II and Amyl III produce maltose and some maltooligosaccharides of higher molecular weight than maltotetraose); Aspergillus awamori, Aspergillus awamori KT-11 [Anindyawati 1998]
- starch + H2O -> ? (waxy corn starch; product: glucose + maltose + small amounts of maltooligosaccharides ranging from maltotriose to maltoheptaose); Bacillus subtilis, Bacillus subtilis 65 [Hayashida 1988]
- starch + H2O -> ? (wheat starch; product: glucose + maltose + small amounts of maltooligosaccharides ranging from maltotriose to maltoheptaose); Bacillus subtilis [Hayashida 1988]
- starch + H2O -> ? (yam starch; product: mainly glucose and maltose); Thermoactinomyces sp., Thermoactinomyces sp. No. 15 [Obi 1984]
- starch + H2O -> alpha-D-glucose + maltose (pH 7.0, 85°C; product: wild-type (alpha-D-glucose: ca. 22 mg/ml, maltose: ca. 5.5 mg/ml), mutants: W177V (alpha-D-glucose: ca. 20 mg/ml, maltose: ca. 5 mg/ml), Y178V (alpha-D-glucose: ca. 19 mg/ml, maltose: ca. 4 mg/ml), and F179V (alpha-D-glucose: ca. 17.5 mg/ml, maltose: ca. 7 mg/ml), almost no maltotriose as product for all variants, identified and analyzed by thin-layer-chromatography and HPLC); Thermotoga maritima MSB8 [Damian-Almazo 2008]
- starch + H2O -> alpha-D-glucose + maltose + maltotriose (pH 7.0, 85°C; product: mutants: H222Q (alpha-D-glucose: ca. 21 mg/ml, maltose: ca. 5 mg/ml, maltotriose: ca. 2.5 mg/ml), H222D (alpha-D-glucose: ca. 21 mg/ml, maltose: ca. 8 mg/ml, maltotriose: ca. 2.5 mg/ml), H222E (alpha-D-glucose: ca. 13 mg/ml, maltose: ca. 8 mg/ml, maltotriose: ca. 2.0 mg/ml), and V259W (alpha-D-glucose: ca. 16 mg/ml, maltose: ca. 8 mg/ml, maltotriose: ca. 2.5 mg/ml), identified and analyzed by thin-layer-chromatography and HPLC); Thermotoga maritima MSB8 [Damian-Almazo 2008]
- starch + H2O -> alpha-maltose + ? (action mode is endolytic, hydrolysis products have an alpha-anomeric configuration. Degradation of 1% (w/v) starch results in the formation of oligosaccharides in the maltose to maltopentaose range at early time points, followed by an accumulation of maltose, maltotetraose, and small amounts of glucose after 1 h, and its final end products consisted of a high level of 58% (w/w) maltose without concomitant production of glucose); Corallococcus sp. EGB [Zhou 2018]
- starch + H2O -> D-glucooligomer; Bacillus licheniformis [Kainuma 1998]
- starch + H2O -> D-glucose + ? (assay at 37°C); Dermatophagoides farinae, Tyroborus lini, Tyrophagus putrescentiae, Aleuroglyphus ovatus, Acarus siro, Chortoglyphus arcuatus, Carpoglyphus lactis, Caloglyphus redickorzevi, Lepidoglyphus destructor [Erban 2009]
- starch + H2O -> D-glucose + maltose + maltotriose (1% potato starch solution); Helicoverpa armigera [Bhide 2015]
- starch + H2O -> D-glucose + maltose + maltotriose (quantitative analysis of reaction products of wild-type and H286 mutant enzymes, overview); Rhizopus arrhizus [Li 2018]
- starch + H2O -> D-glucose + maltose + maltotriose (the enzyme can degrade both the alpha-1,4 and alpha-1,6-linkages of alpha-glucans); Sulfolobus acidocaldarius [Choi KH 2015]
- starch + H2O -> D-glucose + maltose + maltotriose (various sources of starch are tested, japonica rice as control with 100% relative activity, India rice: 294% and 508% relative activity for Amy I and Amy II, respectively, corn: 10.7% and 2.8% relative activity for Amy I and Amy II, respectively, wheat: 27.1% and 47.5% relative activity for Amy I and Amy II, respectively, potato: 10.6% and 4.47% relative activity for Amy I and Amy II, respectively, sweet potato: 13.5% and 1.88% relative activity for Amy I and Amy II, respectively, cassava: 1.22% relative activity for Amy II; product: reactions product identified by thin-layer-chromatography); Eisenia fetida [Ueda 2008]
- starch + H2O -> D-glucose + maltose + maltotriose + maltodextrins (soluble starch, 68% of the activity with amylose, hydrolysis of alpha-1,4-glucosidic linkages; product: small amount of longer maltodextrins, degradation process via malto-oligosaccharides); Thermotoga maritima, Thermotoga maritima MSB8 / DSM 3109 / ATCC 43589 [Ballschmiter 2006]
- starch + H2O -> D-glucose disaccharides + D-glucose trisaccharides (degradation of raw and cooked starch granules by raw-starch-digesting alpha-amylase, Amyl III, starch of wheat bran, and and corn, microscopy of untreated granules and partially degraded granules, overview); Aspergillus awamori, Aspergillus awamori KT-11 [Matsubara 2004]
- starch + H2O -> dextrin; Bacillus subtilis, Bacillus subtilis WB600, Thermotoga petrophila, Thermotoga petrophila DSM 13995 [Liu 2008a, Hameed 2017]
- starch + H2O -> malto-oligosaccharides; Priestia megaterium, Priestia megaterium WHO, Lactobacillus amylovorus, Lactobacillus amylovorus KCTC 3597, Carthamus tinctorius, Glyphodes pyloalis, Bacillus amyloliquefaciens, Bacillus amyloliquefaciens MTCC 610 [Ghollasi 2010, Eom 2009, Ben Elarbi 2009, Yezdani 2010, Priyadharshini 2010a]
- starch + H2O -> malto-oligosaccharides (100% activity; product: maltoheptaose is observed as a predominant product. When further hydrolysis is performed, glucose, maltose, maltotriose, maltotetraose, maltopentaose and maltohexaose appear. Glucose and maltose are produced after 2 h of incubation, and after 24 h, the main products are maltotriose, maltose and glucose); Bacillus sp. (in: Bacteria) [Asoodeh 2010]
- starch + H2O -> malto-oligosaccharides (gelatinized starch from potato); Geobacillus thermodenitrificans [Ezeji 2005]
- starch + H2O -> malto-oligosaccharides (raw starch from corn and potato); Bacillus cereus [Mitsuiki 2005]
- starch + H2O -> malto-oligosaccharides (raw starch from corn and potato, the latter is preferred); Bacillus licheniformis [Mitsuiki 2005]
- starch + H2O -> malto-oligosaccharides (soluble starch); Lipomyces starkeyi, Acanthoscelides obtectus [Kang 2004, Franco 2005]
- starch + H2O -> malto-oligosaccharides (soluble starch from potato); Geobacillus thermodenitrificans, Geobacillus thermodenitrificans HRO10 [Ezeji 2006]
- starch + H2O -> malto-oligosaccharides (starch granules, high affinity for the substrate is mediated by the enzyme's separate starch binding domain, SBD); Hordeum vulgare [Juge 2006]
- starch + H2O -> maltohexaose + ?; Geobacillus stearothermophilus [Khemakhem 2009]
- starch + H2O -> maltohexaose + maltopentaose + maltotriose (active on wheat starch, corn starch, potato starch, the latter is the best starch substrate; product: major end products, see also EC 3.2.1.116); Bacillus mojavensis [Hmidet 2010]
- starch + H2O -> maltooligosaccharides (alpha-amylase activity, preferred substrate, hydrolysis of alpha-1,4-glucosidic linkages); Thermoactinomyces vulgaris [Mizuno 2004]
- starch + H2O -> maltooligosaccharides (endolytic activity by forming maltooligosaccharides on hydrolysis of soluble starch, similar product profiles at pH 4 and pH 7, rather small maltooligosaccharides (D2D4) than larger maltooligosaccharides (D5D7) formed, proportional levels of sugars produced after 24 h hydrolysis of soluble starch indicated); Bacillus subtilis, Bacillus subtilis KCC103 [Cho 2007]
- starch + H2O -> maltooligosaccharides (soluble starch from potato); Lactobacillus amylovorus [Rodriguez Sanoja 2000]
- starch + H2O -> maltose + ? (1% starch w/v); Alphitobius diaperinus [Cruz 2018]
- starch + H2O -> maltose + ? (pH 8.0, 100°C); Geobacillus thermoleovorans [Rao 2009]
- starch + H2O -> maltose + ? (preferred substrate; product: main product); Pyrococcus woesei [Grzybowska 2004]
- starch + H2O -> maltose + ? (product: and larger maltooligosaccharides); uncultured organism [Vester 2015]
- starch + H2O -> maltose + D-glucose (raw starch from corn and soluble starch, endo mode of action; product: 25% maltose, 75% glucose); Bacillus subtilis, Bacillus subtilis AX20 [Najafi 2005b]
- starch + H2O -> maltose + malto-oligosaccharides + D-glucose (soluble starch; product: trace amounts of D-glucose); Penicillium chrysogenum [Balkan 2005]
- starch + H2O -> maltose + maltotriose (pH 6.5, 37°C; product: the main products); Streptomyces gulbargensis, Streptomyces gulbargensis DAS 131 [Syed 2009]
- starch + H2O -> maltose + maltotriose (product: major products); Pyrococcus sp., Pyrococcus sp. KOD1 [Tachibana 1996]
- starch + H2O -> maltose + maltotriose (soluble starch; product: main products); Saitozyma flava [Wanderley 2004]
- starch + H2O -> maltose + maltotriose + D-glucose (product: major reaction products of the amylase are maltose and maltotriose, and the minor product is glucose); Haloarcula sp., Haloarcula sp. S-1 [Fukushima 2005]

References:
[De Mot 1987] De Mot, R.; Verachtert, H. Purification and characterization of extracellular alpha-amylase and glucoamylase from the yeast Candida antarctica CBS 6678 (1987), Eur. J. Biochem., 164, 643-654.
[Takasaki 1982] Takasaki, Y. Production of maltohexaose by alpha-amylase from Bacillus circulans G-6 (1982), Agric. Biol. Chem., 46, 1539-1547.
[Kelly 1985] Kelly, C.T.; Moriarty, M.E.; Fogarty, W.M. Thermostable extracellular alpha-amylase and alpha-glucosidase of Lipomyces starkeyi (1985), Appl. Microbiol. Biotechnol., 22, 352-358.
[Ohno 1992] Ohno, N.; Ijuin, T.; Song, S.; Uchiyama, S.; Shinoyama, H.; Ando, A.; Fujii, T. Purification and Properties of Amylases Extracellularly Produced by an Imperfect Fungus, Fusidium sp. BX-1 in a Glycerol Medium. (1992), Biosci. Biotechnol. Biochem., 56, 465-471.
[Beers 1990] Beers, E.P.; Duke, S.H. Characterization of alpha-amylase from shoots and cotyledons of pea (Pisum sativum L.) seedlings (1990), Plant Physiol., 92, 1154-1163.
[Bealin-Kelly 1990] Bealin-Kelly, F.J.; Kelly, C.T.; Fogarty, W.M. The alpha-amylase of the caldoactive bacterium Bacillus caldovelox (1990), Biochem. Soc. Trans., 18, 310-311.
[Dobreva 1989] Dobreva, E.; Ivanova, V. Characterisierung der Stärkehydrolysate nach Einwirkung einer thermostabilen alpha-Amylase (1989), Acta Biotechnol., 9, 549-554.
[Bunni 1989] Bunni, L.; McHale, L.; McHale, A.P. Production, isolation and partial characterization of an amylase system produced by Talaromyces emersonii CBS 814.70 (1989), Enzyme Microb. Technol., 11, 370-375.
[Hayashida 1988] Hayashida, S.; Teramoto, Y.; Inoue, T. Production and characterization of raw-potato-starch-digesting alpha-amylase from Bacillus subtilis 65 (1988), Appl. Environ. Microbiol., 54, 1516-1522.
[Gogoi 1987] Gogoi, B.K.; Bezbaruah, R.L.; Pillai, K.R.; Baruah, J.N. Production, purification and characterization of an alpha-amylase produced by Saccharomycopsis fibuligera (1987), J. Appl. Bacteriol., 63, 373-379.
[Tanaka 1987] Tanaka, T.; Ishimoto, E.; Shimomura, Y.; Taniguchi, M.; Oi, S. Purification and some properties of raw starch-binding amylase of Clostridium butyricum T-7 isolated from mesophilic methane sludge (1987), Agric. Biol. Chem., 51, 399-405.
[Kanno 1986] Kanno, M. A Bacillus acidocaldarius alpha-amylase that is highly stable to heat under acidic conditions (1986), Agric. Biol. Chem., 50, 23-31.
[Takasaki 1985] Takasaki, Y. An amylase producing maltotriose from Bacillus subtilis (1985), Agric. Biol. Chem., 49, 1091-1097.
[Obi 1984] Obi, S.K.C.; Odibo, F.J.C. Some properties of a highly thermostable alpha-amylase from a Thermoactibomyces sp. (1984), Can. J. Microbiol., 30, 780-785.
[Takasaki 1983] Takasaki, Y. An amylase producing maltotetraose and maltopentaose from Bacillus circulans (1983), Agric. Biol. Chem., 47, 2193-2199.
[Krishnan 1983] Krishnan, T.; Chandra, A.K. Purification and characterization of alpha-amylase from Bacillus licheniformis CUMC305 (1983), Appl. Environ. Microbiol., 46, 430-437.
[Uchino 1982] Uchino, F. A thermostable and unusually acidophilic amylase produced by a thermophilic acidophilic Bacillus sp. (1982), Agric. Biol. Chem., 46, 7-13.
[Medda 1980] Medda, S.; Chandra, A.K. New strains of Bacillus licheniformis and Bacillus coagulans producing thermostable alpha-amylase active at alkaline pH (1980), J. Appl. Bacteriol., 48, 47-58.
[Emiola 1980] Emiola, L.O. Multiple components of alpha-amylase in germinating tubers of a yam, Dioscorea dumetorum (1980), J. Biochem., 87, 289-295.
[Ingle 1978] Ingle, M.B.; Erikson, R.J. Bacterial alpha-amylases (1978), Adv. Appl. Microbiol., 24, 257-278.
[Glymph 1977] Glymph, J.L.; Stutzenberger, F.J. Production, purification, and characterization of alpha-amylase from Thermomonospora curvata (1977), Appl. Environ. Microbiol., 34, 391-397.
[McWethy 1977] McWethy, S.J.; Hartman, P.A. Purification and some properties of an extracellular alpha-amylase from Bacteroides amylophilus (1977), J. Bacteriol., 129, 1537-1544.
[Kato 1975] Kato, K.; Sugimoto, T.; Amemura, A.; Harada, T. A Pseudomonas intracellular amylase with high activity on maltodextrins and cyclodextrins (1975), Biochim. Biophys. Acta, 391, 96-108.
[Jorgensen 1997] Jorgensen, S.; Vorgias, C.E.; Antranikian G. Cloning, sequencing, characterization, and expression of an extracellular alpha-amylase from the hyperthermophilic archaeon Pyrococcus furiosus in Escherichia coli and Bacillus subtilis (1997), J. Biol. Chem., 272, 16335-16342.
[Igarashi 1998] Igarashi, K.; Hatada, Y.; Hagihara, H.; Saeki, K.; Takaiwa, M.; Uemura, T.; Ara, K.; Ozaki, K.; Kawai, S.; Kobayashi, T.; Ito, S. Enzymatic properties of a novel liquefying alpha-amylase from an alkaliphilic Bacillus isolate and entire nucleotide and amino acid sequences (1998), Appl. Environ. Microbiol., 64, 3282-3289.
[Schwermann 1994] Schwermann, B.; Pfau, K.; Liliensiek, B.; Schleyer, M.; Fischer, T.; Bakker, E.P. Purification, properties and structural aspects of a thermoacidophilic alpha-amylase from Alicyclobacillus acidocaldarius ATCC 27009. Insight into acidostability of proteins (1994), Eur. J. Biochem., 226, 981-991.
[Dey 1999] Dey, S.; Agarwal, S.O. Characterization of a thermostable alpha-amylase from a thermophilic Streptomyces megasporus strain SD12 (1999), Indian J. Biochem. Biophys., 36, 150-157.
[Hamilton 1999] Hamilton, L.M.; Kelly, C.T.; Fogarty, W.M. Purification and properties of the raw strach-degrading alpha-amylase of Bacillus sp. IMD 434 (1999), Biotechnol. Lett., 21, 111-115.
[Guarna 1995] Guarna, M.M.; Borowsky, R.L. Biochemical properties of amylase isoenzymes from Gammarus palustris. A comparative study (1995), Comp. Biochem. Physiol. B, 112, 619-628.
[Anindyawati 1998] Anindyawati, T.; Melliawati, R.; Ito, K.; Iizuka, M.; Minamiura, N. Three Different Types of ?-Amylases from Aspergillus awamori KT-11: Their Purifications, Properties, and Specificities. (1998), Biosci. Biotechnol. Biochem., 62, 1351-1357.
[Ikawa 1998] Ikawa, K.; Araki, H.; Tsujino, Y.; Hayashi, Y.; Igarashi, K.; Hatada, Y.; Hagihara, H.; Ozawa, T.; Ozaki, K.; Kobayashi, T.; Ito, S. Hyperexpression of the gene for a Bacillus alpha-amylase in Bacillus subtilis cells: enzymatic properties and crystallization of the recombinant enzyme (1998), Biosci. Biotechnol. Biochem., 62, 1720-1725.
[Terashima 1996a] Terashima, M.; Kawai, M.; Kumagai, M.H.; Rodriguez, R.L.; Katoh, S. Characteristics of a chimeric enzyme engineered from two rice alpha-amylase isozymes (1996), Appl. Microbiol. Biotechnol., 45, 607-611.
[Juge 1998] Juge, N.; Svensson, B.; Williamson, G. Secretion, purification, and characterisation of barley alpha-amylase produced by heterologous gene expression in Aspergillus niger (1998), Appl. Microbiol. Biotechnol., 49, 385-392.
[Coronado 2000] Coronado, M.J.; Vargas, C.; Hofemeister, J.; Ventosa, A.; Nieto, J.J. Production and biochemical characterization of an alpha-amylase from the moderate halophile Halomonas meridiana (2000), FEMS Microbiol. Lett., 183, 67-71.
[Iefuji 1996] Iefuji, H.; Chino, M.; Kato, M.; Iimura, Y. Raw-starch-digesting and thermostable alpha-amylase from the yeast Cryptococcus sp. S-2: purification, characterization, cloning and sequencing (1996), Biochem. J., 318, 989-996.
[Jensen 1992] Jensen, B.; Olsen, J. Physicochemical properties of a purified alpha-amylase from the thermophilic fungus Thermomyces lanuginosus (1992), Enzyme Microb. Technol., 14, 112-116.
[Dercova 1991] Dercova, K.; Augustin, J.; Krajcova, D. Cell growth and alpha-amylase production characteristics of Bacillus subtilis (1991), Folia Microbiol. (Praha), 37, 17-23.
[Mishra 1996] Mishra, R.S.; Maheshwari, R. Amylases of the thermophilic fungus Thermomyces lanuginosus: their purification, properties, action on starch and response to heat (1996), J. Biosci., 21, 653-672.
[Rodriguez Sanoja 2000] Rodriguez Sanoja, R.; Morlon-Guyot, J.; Jore, J.; Pintado, J.; Juge, N.; Guyot, J.P. Comparative characterization of complete and truncated forms of Lactobacillus amylovorus alpha-amylase and role of the C-terminal direct repeats in raw-starch binding (2000), Appl. Environ. Microbiol., 66, 3350-3356.
[Wanderley 2004] Wanderley, K.J.; Torres, F.A.; Moraes, L.M.; Ulhoa, C.J. Biochemical characterization of alpha-amylase from the yeast Cryptococcus flavus (2004), FEMS Microbiol. Lett., 231, 165-169.
[Kainuma 1998] Kainuma, K. Applied glycoscience-past, present and future (1998), Foods Food Ingredients J. Jpn., 178, 4-10.
[Ballschmiter 2006] Ballschmiter, M.; Fuetterer, O.; Liebl, W. Identification and characterization of a novel intracellular alkaline alpha-amylase from the hyperthermophilic bacterium Thermotoga maritima MSB8 (2006), Appl. Environ. Microbiol., 72, 2206-2211.
[Juge 2006] Juge, N.; Nohr, J.; Le Gal-Coeffet, M.F.; Kramhoft, B.; Furniss, C.S.; Planchot, V.; Archer, D.B.; Williamson, G.; Svensson, B. The activity of barley alpha-amylase on starch granules is enhanced by fusion of a starch binding domain from Aspergillus niger glucoamylase (2006), Biochim. Biophys. Acta, 1764, 275-284.
[Ezeji 2005] Ezeji, T.C.; Wolf, A.; Bahl, H. Isolation, characterization, and identification of Geobacillus thermodenitrificans HRO10, an alpha-amylase and alpha-glucosidase producing thermophile (2005), Can. J. Microbiol., 51, 685-693.
[Mitsuiki 2005] Mitsuiki, S.; Mukae, K.; Sakai, M.; Goto, M.; Hayashida, S.; Furukawa, K. Comparative characterization of raw starch hydrolyzing a-amylases from various Bacillus strains (2005), Enzyme Microb. Technol., 37, 410-416.
[Mizuno 2004] Mizuno, M.; Tonozuka, T.; Uechi, A.; Ohtaki, A.; Ichikawa, K.; Kamitori, S.; Nishikawa, A.; Sakano, Y. The crystal structure of Thermoactinomyces vulgaris R-47 alpha-amylase II (TVA II) complexed with transglycosylated product (2004), Eur. J. Biochem., 271, 2530-2538.
[Kang 2004] Kang, H.K.; Lee, J.H.; Kim, D.; Day, D.F.; Robyt, J.F.; Park, K.H.; Moon, T.W. Cloning and expression of Lipomyces starkeyi alpha-amylase in Escherichia coli and determination of some of its properties (2004), FEMS Microbiol. Lett., 233, 53-64.
[Tsao 2004] Tsao, C.; Hsu, Y.; Chao, L.; Jiang, S. Purification and characterization of three amylases from viscera of hard clam Meretrix lusoria (2004), Fish. Sci., 70, 174-182.
[Franco 2005] Franco, O.L.; Melo, F.R.; Mendes, P.A.; Paes, N.S.; Yokoyama, M.; Coutinho, M.V.; Bloch, C.; Grossi-de-Sa, M.F. Characterization of two Acanthoscelides obtectus alpha-amylases and their inactivation by wheat inhibitors (2005), J. Agric. Food Chem., 53, 1585-1590.
[Matsubara 2004] Matsubara, T.; Ben Ammar, Y.; Anindyawati, T.; Yamamoto, S.; Ito, K.; Iizuka, M.; Minamiura, N. Degradation of raw starch granules by alpha-amylase purified from culture of Aspergillus awamori KT-11 (2004), J. Biochem. Mol. Biol., 37, 422-428.
[Ezeji 2006] Ezeji, T.C.; Bahl, H. Purification, characterization, and synergistic action of phytate-resistant alpha-amylase and alpha-glucosidase from Geobacillus thermodenitrificans HRO10 (2006), J. Biotechnol., 125, 27-38.
[Grzybowska 2004] Grzybowska, B.; Szweda, P.; Synowiecki, J. Cloning of the thermostable alpha-amylase gene from Pyrococcus woesei in Escherichia coli: isolation and some properties of the enzyme (2004), Mol. Biotechnol., 26, 101-110.
[Balkan 2005] Balkan, B.; Ertan, F. Production and properties of alpha-amylase from Penicillium chrysogenum and its application in starch hydrolysis (2005), Prep. Biochem. Biotechnol., 35, 169-178.
[Najafi 2005b] Najafi, M.F.; Deobagkar, D.; Deobagkar, D. Purification and characterization of an extracellular alpha-amylase from Bacillus subtilis AX20 (2005), Protein Expr. Purif., 41, 349-354.
[Al-Qodah 2007] Al-Qodah, Z.; Daghstani, H.; Geopel, P.; Lafi, W. Determination of kinetic parameters of alpha-amylase producing thermophile Bacillus sphaericus (2007), Afr. J. Biotechnol., 6, 699-706.
[Uma Maheswar Rao 2007] Uma Maheswar Rao, J.L.; Satyanarayana, T. Purification and characterization of a hyperthermostable and high maltogenic alpha-amylase of an extreme thermophile Geobacillus thermoleovorans (2007), Appl. Biochem. Biotechnol., 142, 179-193.
[Liu 2008a] Liu, Y.H.; Lu, F.P.; Li, Y.; Yin, X.B.; Wang, Y.; Gao, C. Characterisation of mutagenised acid-resistant alpha-amylase expressed in Bacillus subtilis WB600 (2008), Appl. Microbiol. Biotechnol., 78, 85-94.
[Liu 2007] Liu, X.D.; Xu, Y. A novel raw starch digesting alpha-amylase from a newly isolated Bacillus sp. YX-1: Purification and characterization (2007), Biores. Technol., 99, 4315-4320.
[Cho 2007] Cho, M.H.; Park, S.E.; Lee, M.H.; Ha, S.J.; Kim, H.Y.; Kim, M.J.; Lee, S.J.; Madsen, S.M.; Park, C.S. Extracellular secretion of a maltogenic amylase from Lactobacillus gasseri ATCC33323 in Lactococcus lactis MG1363 and its application on the production of branched maltooligosaccharides (2007), J. Microbiol. Biotechnol., 17, 1521-1526.
[Uma Maheswar Rao 2008] Uma Maheswar Rao, J.L.; Satyanarayana, T. Biophysical and biochemical characterization of a hyperthermostable and Ca2+ -independent alpha-amylase of an extreme thermophile Geobacillus thermoleovorans (2008), Appl. Biochem. Biotechnol., 150, 205-219.
[Gangadharan 2009] Gangadharan, D.; Nampoothiri, K.M.; Sivaramakrishnan, S.; Pandey, A. Biochemical characterization of raw-starch-digesting alpha amylase purified from Bacillus amyloliquefaciens (2009), Appl. Biochem. Biotechnol., 158, 653-662.
[Damian-Almazo 2008] Damian-Almazo, J.Y.; Moreno, A.; Lopez-Munguia, A.; Soberon, X.; Gonzalez-Munoz, F.; Saab-Rincon, G. Enhancement of the alcoholytic activity of alpha-amylase AmyA from Thermotoga maritima MSB8 (DSM 3109) by site-directed mutagenesis (2008), Appl. Environ. Microbiol., 74, 5168-5177.
[Khemakhem 2009] Khemakhem, B.; Ali, M.B.; Aghajari, N.; Juy, M.; Haser, R.; Bejar, S. Engineering of the alpha-amylase from Geobacillus stearothermophilus US100 for detergent incorporation (2009), Biotechnol. Bioeng., 102, 380-389.
[Ueda 2008] Ueda, M.; Asano, T.; Nakazawa, M.; Miyatake, K.; Inouye, K. Purification and characterization of novel raw-starch-digesting and cold-adapted alpha-amylases from Eisenia foetida (2008), Comp. Biochem. Physiol. B, 150, 125-130.
[Nikapitiya 2009] Nikapitiya, C.; Oh, C.; Whang, I.; Kim, C.G.; Lee, Y.H.; Kim, S.J.; Lee, J. Molecular characterization, gene expression analysis and biochemical properties of alpha-amylase from the disk abalone, Haliotis discus discus (2009), Comp. Biochem. Physiol. B, 152, 271-281.
[Syed 2009] Syed, D.G.; Agasar, D.; Pandey, A. Production and partial purification of alpha-amylase from a novel isolate Streptomyces gulbargensis (2009), J. Ind. Microbiol. Biotechnol., 36, 189-194.
[Lo Piparo 2008] Lo Piparo, E.; Scheib, H.; Frei, N.; Williamson, G.; Grigorov, M.; Chou, C.J. Flavonoids for controlling starch digestion: structural requirements for inhibiting human alpha-amylase (2008), J. Med. Chem., 51, 3555-3561.
[Tan 2008] Tan, T.C.; Mijts, B.N.; Swaminathan, K.; Patel, B.K.; Divne, C. Crystal structure of the polyextremophilic alpha-amylase AmyB from Halothermothrix orenii: details of a productive enzyme-substrate complex and an N-domain with a role in binding raw starch (2008), J. Mol. Biol., 378, 852-870.
[Ghalanbor 2008] Ghalanbor, Z.; Ghaemi, N.; Marashi, S.A.; Amanlou, M.; Habibi-Rezaei, M.; Khajeh, K.; Ranjbar, B. Binding of Tris to Bacillus licheniformis alpha-amylase can affect its starch hydrolysis activity (2008), Protein Pept. Lett., 15, 212-214.
[Rao 2009] Rao, J.L.; Satyanarayana, T. Hyperthermostable, Ca(2+)-independent, and high maltose-forming alpha-amylase production by an extreme thermophile Geobacillus thermoleovorans: Whole cell immobilization (2009), Appl. Biochem. Biotechnol., 159, 464-477.
[Hmidet 2010] Hmidet, N.; Maalej, H.; Haddar, A.; Nasri, M. A Novel alpha-amylase from Bacillus mojavensis A21: Purification and biochemical characterization (2010), Appl. Biochem. Biotechnol., 162, 1018-1030.
[Ghollasi 2010] Ghollasi, M.; Khajeh, K.; Naderi-Manesh, H.; Ghasemi, A. Engineering of a Bacillus alpha-amylase with improved thermostability and calcium independency (2010), Appl. Biochem. Biotechnol., 162, 444-459.
[Eom 2009] Eom, H.J.; Moon, J.S.; Seo, E.Y.; Han, N.S. Heterologous expression and secretion of Lactobacillus amylovorus alpha-amylase in Leuconostoc citreum (2009), Biotechnol. Lett., 31, 1783-1788.
[Ben Elarbi 2009] Ben Elarbi, M.; Khemiri, H.; Jridi, T.; Ben Hamida, J. Purification and characterization of alpha-amylase from safflower (Carthamus tinctorius L.) germinating seeds (2009), C. R. Biol., 332, 426-432.
[Yezdani 2010] Yezdani, E.; Sendi, J.J.; Zibaee, A.; Ghadamyari, M. Enzymatic properties of alpha-amylase in the midgut and the salivary glands of mulberry moth, Glyphodes pyloalis Walker (Lepidoptera: Pyralidae) (2010), C. R. Biol., 333, 17-22.
[Asoodeh 2010] Asoodeh, A.; Chamani, J.; Lagzian, M. A novel thermostable, acidophilic alpha-amylase from a new thermophilic Bacillus sp. Ferdowsicous isolated from Ferdows hot mineral spring in Iran: Purification and biochemical characterization (2010), Int. J. Biol. Macromol., 46, 289-297.
[Priyadharshini 2010a] Priyadharshini, R.; Hemalatha, D.; Gunasekaran, P. Role of Val289 residue in the alpha-amylase of Bacillus amyloliquefaciens MTCC 610: An analysis by site directed mutagenesis (2010), J. Microbiol. Biotechnol., 20, 563-568.
[Erban 2009] Erban, T.; Erbanova, M.; Nesvorna, M.; Hubert, J. The importance of starch and sucrose digestion in nutritive biology of synanthropic acaridid mites: alpha-amylases and alpha-glucosidases are suitable targets for inhibitor-based strategies of mite control (2009), Arch. Insect Biochem. Physiol., 71, 139-158.
[Tachibana 1996] Tachibana, Y.; Mendez Leclerre, M.; Fujiwara, S.; Takagi, M.; Imanaka, T. Cloning and expression of the alpha-amylase gene from the hyperthermophilic archaeon Pyrococcus sp. KOD 1, and characterization of the enzyme (1996), J. Ferment. Bioeng., 82, 224-232.
[Lim 2007] Lim, J.K.; Lee, H.S.; Kim, Y.J.; Bae, S.S.; Jeon, J.H.; Kang, S.G.; Lee, J.H. Critical factors to high thermostability of an alpha-amylase from hyperthermophilic archaeon Thermococcus onnurineus NA1 (2007), J. Microbiol. Biotechnol., 17, 1242-1248.
[Moshfegh 2013] Moshfegh, M.; Shahverdi, A.R.; Zarrini, G.; Faramarzi, M.A. Biochemical characterization of an extracellular polyextremophilic alpha-amylase from the halophilic archaeon Halorubrum xinjiangense (2013), Extremophiles, 17, 677-687.
[Fukushima 2005] Fukushima, T.; Mizuki, T.; Echigo, A.; Inoue, A.; Usami, R. Organic solvent tolerance of halophilic alpha-amylase from a Haloarchaeon, Haloarcula sp. strain S-1 (2005), Extremophiles, 9, 85-89.
[Vester 2015] Vester, J.; Glaring, M.; Stougaard, P. An exceptionally cold-adapted alpha-amylase from a metagenomic library of a cold and alkaline environment (2015), Appl. Microbiol. Biotechnol., 99, 717-727.
[Choi KH 2015] Choi KH, Cha J. Membrane-bound amylopullulanase is essential for starch metabolism of Sulfolobus acidocaldarius DSM639 (2015), Extremophiles, 19, 909-920.
[Hameed 2017] Hameed, U.; Price, I.; Ikram-Ul-Ha, I.; Ke, A.; Wilson, D.; Mirza, O. Functional characterization and crystal structure of thermostable amylase from Thermotoga petrophila, reveals high thermostability and an unusual form of dimerization (2017), Biochim. Biophys. Acta, 1865, 1237-1245 .
[Zhou 2018] Zhou, J.; Li, Z.; Zhang, H.; Wu, J.; Ye, X.; Dong, W.; Jiang, M.; Huang, Y.; Cui, Z. Novel maltogenic amylase CoMA from Corallococcus sp. strain EGB catalyzes the conversion of maltooligosaccharides and soluble starch to maltose (2018), Appl. Environ. Microbiol., 84, e00152-18 .
[Bhide 2015] Bhide, A.J.; Channale, S.M.; Patil, S.S.; Gupta, V.S.; Ramasamy, S.; Giri, A.P. Biochemical, structural and functional diversity between two digestive alpha-amylases from Helicoverpa armigera (2015), Biochim. Biophys. Acta, 1850, 1719-1728 .
[Li 2018] Li, S.; Yang, Q.; Tang, B.; Chen, A. Improvement of enzymatic properties of Rhizopus oryzae alpha-amylase by site-saturation mutagenesis of histidine 286 (2018), Enzyme Microb. Technol., 117, 96-102 .
[Cruz 2018] Cruz, W.O.; Sinhori, G.G.C.; de Lima, C.A.R.; Pontes, E.G. Biochemical properties of alpha-amylase from midgut of Alphitobius diaperinus (Panzer) (Coleoptera Tenebrionidae) larvae (2018), Neotrop. Entomol., 47, 698-708 .